Nicotinate and nicotinamide metabolism in Caenorhabditis elegans
Subsystem of Yilmaz2016 - Genome scale metabolic model - Caenorhabditis elegans (iCEL1273) (BioModels MODEL1604210000), a genome-scale metabolic model of Caenorhabditis elegans. It holds 18 reactions and 24 genes.

1. NADPH:NAD+ oxidoreductase (RM00112)
   Nicotinamide adenine dinucleotide - reduced + Nicotinamide adenine dinucleotide phosphate <=> Nicotinamide adenine dinucleotide + Nicotinamide adenine dinucleotide phosphate - reduced  (mitochondria)
   Genes: nnt-1 Closed in the default model.

2. NAD nucleosidase (RC00102)
   H2O + Nicotinamide adenine dinucleotide => ADPribose + H+ + Nicotinamide  (cytosol)
   Genes: sir-2.1 or sir-2.2 or sir-2.3 or sir-2.4

3. N-Ribosylnicotinamide:orthophosphate ribosyltransferase (RC02294)
   Phosphate + N-Ribosylnicotinamide <=> H+ + Nicotinamide + alpha-D-Ribose 1-phosphate  (cytosol)
   Genes: pnp-1 [K02D7.1]

4. nicotinamidase (RC01268)
   H2O + Nicotinamide => Nicotinate + Ammonium  (cytosol)
   Genes: pnc-1 or pnc-2

5. Nicotinate D-ribonucleoside:orthophosphate ribosyltransferase (RC02295)
   H+ + Nicotinate + alpha-D-Ribose 1-phosphate <=> Nicotinate D-ribonucleoside + Phosphate  (cytosol)
   Genes: pnp-1 [K02D7.1]

6. Nicotinate D-ribonucleotide:diphosphate phosphoribosyltransferase (RC01724)
   H+ + Nicotinate + 5-Phospho-alpha-D-ribose 1-diphosphate <=> Nicotinate D-ribonucleotide + Diphosphate  (cytosol)
   Genes: nprt-1 [Y54G2A.17]

7. Nicotinate D-ribonucleotide phosphohydrolase (RC03346)
   H2O + Nicotinate D-ribonucleotide => Nicotinate D-ribonucleoside + Phosphate  (cytosol)
   Genes: F25B5.3 or Y10G11A.1 or ntfc-1 [Y71H10B.1]

8. ATP:nicotinamide-nucleotide adenylyltransferase (RC03005)
   ATP + H+ + Nicotinate D-ribonucleotide <=> Deamino-NAD+ + Diphosphate  (cytosol)
   Genes: nmat-1 or nmat-2

9. Deamido-NAD+:L-glutamine amido-ligase (AMP-forming) (RC00257)
   ATP + Deamino-NAD+ + L-Glutamine + H2O => AMP + L-Glutamate + H+ + Nicotinamide adenine dinucleotide + Diphosphate  (cytosol)
   Genes: qns-1

10. Deaminido NAD diphosphatase (RC03004)
   Deamino-NAD+ + H2O => AMP + 2 H+ + Nicotinate D-ribonucleotide  (cytosol)
   Genes: enpp-1 [C27A7.1] or C27A7.3

11. NAD-dependent histone deacetylase (RC10633)
   Nicotinamide adenine dinucleotide + Histone N6-acetyl-L-lysine + H2O <=> Nicotinamide + Histone-L-Lysine + O-Acetyl-ADP-ribose  (cytosol)
   Genes: sir-2.1 or sir-2.2 or sir-2.3 or sir-2.4

12. S-Adenosyl-L-methionine:nicotinamide N-methyltransferase (RC01269)
   S-Adenosyl-L-methionine + Nicotinamide => S-Adenosyl-L-homocysteine + 1-Methylnicotinamide  (cytosol)
   Genes: anmt-1 or anmt-3

13. NAD+:poly(adenosine diphosphate D-ribose)ADP-D-ribosyltransferase (PARP) (RC04176)
   Nicotinamide adenine dinucleotide => poly adp ribose + Nicotinamide + H+  (cytosol)
   Genes: parp-1 [pme-1] or parp-2 [pme-2] or tank-1 [pme-5]

14. poly(ADP-ribose) glycohydrolase (PARG) (RCC0051)
   poly adp ribose + H2O => ADPribose  (cytosol)
   Genes: parg-1 [pme-3] or parg-2 [pme-4]

15. NAD+ phosphohydrolase (RC00103)
   Nicotinamide adenine dinucleotide + H2O => AMP + 2 H+ + NMN  (cytosol)
   Genes: enpp-1 [C27A7.1] or C27A7.3

16. Nicotinamide ribonucleotide phosphohydrolase (RC02323)
   H2O + NMN => N-Ribosylnicotinamide + Phosphate  (cytosol)
   Genes: F25B5.3 or Y10G11A.1 or ntfc-1 [Y71H10B.1]

17. ATP:nicotinamide-nucleotide adenylyltransferase (RC00137)
   ATP + H+ + NMN <=> Nicotinamide adenine dinucleotide + Diphosphate  (cytosol)
   Genes: nmat-1 or nmat-2

Boundary reactions, cytosol, leaves the system: poly adp ribose.

Genes: nnt-1, pnp-1, F25B5.3, Y10G11A.1, ntfc-1, nprt-1, nmat-1, nmat-2, qns-1, pnc-1, pnc-2, sir-2.1, sir-2.2, sir-2.3, sir-2.4, parp-1, parp-2, tank-1, parg-1, parg-2, enpp-1, C27A7.3, anmt-1, anmt-3